Type: synthetic organic

Targets:
1. phosphatidylinositol-4,5-bisphosphate 3-kinase catalytic subunit alpha [PIK3CA] (inhibitor, inhibition; pIC50 7.8; human)
2. phosphatidylinositol-4,5-bisphosphate 3-kinase catalytic subunit beta [PIK3CB] (inhibitor, inhibition; pIC50 7.4-7.8; human; PMID 16622124)
3. phosphatidylinositol-4,5-bisphosphate 3-kinase catalytic subunit delta [PIK3CD] (inhibitor, inhibition; pIC50 8.2-8.3; human; PMID 16622124)
4. phosphatidylinositol-4,5-bisphosphate 3-kinase catalytic subunit gamma [PIK3CG] (inhibitor, inhibition; pIC50 7.3-7.3; human; PMID 16622124)

Ligand: ZSTK474